Kinetic measurements of one enzymatic reaction
Homo sapiens: Carboxylic ester hydrolases (EC 3.1.1), AADACL3 (Q5VUY0). Source: A novel polymorphic allele of human arylacetamide deacetylase leads to decreased enzyme activity (PMID 22415931).
  - forward direction; rate law Substrate inhibition; recombinant; pH 7.4, 37 °C; concentration(Rifampicin) 5e-06 to 0.001 M, Km(Rifampicin) 7.59e-05 ± 1.42e-05 M, Vmax 4.017e-14 ± 2.333e-15 mol/s, Ki(Rifampicin) 0.000242 ± 5.07e-05 M
Homo sapiens: Carboxylic ester hydrolases (EC 3.1.1), AADACL2 (Q6P093). Source: A novel polymorphic allele of human arylacetamide deacetylase leads to decreased enzyme activity (PMID 22415931).
  - forward direction; rate law Substrate inhibition; recombinant; pH 7.4, 37 °C; Ki(Rifampicin) 0.000249 ± 7.16e-05 M, Vmax 1.1e-12 ± 1.445e-13 mol/s, concentration(Rifampicin) 5e-06 to 0.001 M, Km(Rifampicin) 0.000129 ± 1.82e-05 M
Homo sapiens: triacylglycerol lipase (EC 3.1.1.3), AADAC (P22760). Source: Species Differences in Tissue Distribution and Enzyme Activities of Arylacetamide Deacetylase in Human, Rat, and Mouse (PMID 22207054).
  - forward direction; rate law Substrate inhibition; recombinant; pH 7.4, 37 °C; concentration(unknown compound) 0.5 mg/ml, concentration(Rifampicin) 5e-06 to 0.001 M, Ki(Rifampicin) 0.0003 ± 0.0001 M, Km(Rifampicin) 0.0002 ± 0 M
  - forward direction; tissue liver; rate law Substrate inhibition; pH 7.4, 37 °C; Vmax/Km(Rifampicin) 1.167e-05 ± 0 l g^-1 s^-1, Vmax 4.543e-09 ± 6.417e-10 mol s^-1 g^-1, concentration(unknown compound) 0.5 mg/ml, Ki(Rifampicin) 0.0003 ± 0.0001 M, Km(Rifampicin) 0.0004 ± 0 M, concentration(Rifampicin) 5e-06 to 0.001 M
  - forward direction; tissue jejunum; rate law Substrate inhibition; pH 7.4, 37 °C; Ki(Rifampicin) 0.0007 ± 0 M, Vmax 3.53e-09 ± 1.233e-10 mol s^-1 g^-1, concentration(Rifampicin) 5e-06 to 0.001 M, concentration(unknown compound) 0.5 mg/ml, Vmax/Km(Rifampicin) 1.167e-05 ± 0 l g^-1 s^-1, Km(Rifampicin) 0.0003 ± 0 M
Homo sapiens: triacylglycerol lipase (EC 3.1.1.3), AADAC (P22760). Source: A novel polymorphic allele of human arylacetamide deacetylase leads to decreased enzyme activity (PMID 22415931).
  - forward direction; rate law Substrate inhibition; recombinant; pH 7.4, 37 °C; Vmax 1.003e-12 ± 1.983e-14 mol/s, concentration(Rifampicin) 5e-06 to 0.001 M, Ki(Rifampicin) 0.000237 ± 2.95e-05 M, Km(Rifampicin) 0.000154 ± 7.27e-06 M
Mus musculus: triacylglycerol lipase (EC 3.1.1.3), Aadac (Q99PG0). Source: Species Differences in Tissue Distribution and Enzyme Activities of Arylacetamide Deacetylase in Human, Rat, and Mouse (PMID 22207054).
  - forward direction; tissue liver; concentration(Rifampicin) 5e-06 to 0.001 M, Vmax/Km(Rifampicin) 3.333e-06 ± 0 l g^-1 s^-1, concentration(Enzyme) 0.5 mg/ml

Reaction: H2O + Rifampicin <-> Acetate + 25-Deacetylrifampicin (SABIO-RK)